Atropine: biotransformation pathway (enviPath, EAWAG-BBD)

Atropine is a tropane alkaloid plant natural product. It is used medically as an anti-arrhythmic drug, broncodilator, pupil dilator, and muscarinic antagonist (PubChem, 2011). Pseudomonas sp. AT3 can grow on atropine as its sole carbon and nitrogen source. The initial step in the degradation is hydrolysis of the atropine ester bond to form tropine and tropate. Tropine is converted to nortropine, which is degraded through oxidative cleavage of the bridging N-C bonds to 6-hydroxycyclohepta-1,4-dione. This is oxidized to cyclohepta-1,3,5-trione. This latter compound is hydrolytically cleaved to 4,6-dioxoheptanoate, which is hydrolyzed to succinate and acetone ([http://www.ncbi.nlm.nih.gov/pubmed/16535398|Bartholomew et al., 1996]). Tropate is oxidized to phenylacetate through phenylmalonate semialdehyde (proposed) and phenylacetaldehyde ([http://www.ncbi.nlm.nih.gov/pubmed/9023182|Long et al., 1997]). Pseudomonas putida L can convert tropate to phenylacetate, possibly by the same mechanism ([http://www.ncbi.nlm.nih.gov/pubmed/9023182|Stevens and Roersch, 1971]).

Transformation steps:
1. Tropine (CN1[C@H]2CC[C@@H]1CC(C2)O) => Formaldehyde (C=O); rule bt0063-3938 SMIRKS [#1,#6:6][#7;X3;!$(NC1CC1)!$([N][C]=O)!$([!#8]CNC=O):1]([#1,#6:7])[#6;A;X4:2][H:3]>>[#1,#6:6][#7;X3:1]([#1,#6:7])[H:3].[#6;A:2]=O
2. Atropine (CN1[C@H]2CC[C@@H]1CC(C2)OC(=O)C(CO)C3=CC=CC=C3) => Tropate (C1=CC=C(C=C1)C(CO)C(=O)[O-]); rule bt0024-2218 SMIRKS [#6:2]-[#8:1]-[#6:6](-[#1,#6:3])=[O:7]>>[H][#8]-[#6:2].[#8-:1]-[#6:6](-[#1,#6:3])=[O:7]
3. Nortropine (C1CC2CC(CC1N2)O) => 6-Hydroxycyclohepta-1,4-dione (C1CC(=O)CC(CC1=O)O)
4. Tropate (C1=CC=C(C=C1)C(CO)C(=O)[O-]) => Phenylacetaldehyde (C1=CC=C(C=C1)CC=O)
5. 6-Hydroxycyclohepta-1,4-dione (C1CC(=O)CC(CC1=O)O) => Cyclohepta-1,3,5-trione (C1CC(=O)CC(=O)CC1=O); rule bt0002-3673 SMIRKS [H][#8:1][#6;A;!$(CCC(O)[O-]):2]([H])([#6:5])[#6,#8:6]>>[#6:5]-[#6:2](-[#6,#8:6])=[O:1]
6. Phenylacetaldehyde (C1=CC=C(C=C1)CC=O) => Phenylacetate (C1=CC=C(C=C1)CC(=O)[O-]); rule bt0003-1196 SMIRKS [H][#6:1](-[#6:5])=[O:4]>>[#6:5]-[#6:1](-[#8-])=[O:4]
7. Cyclohepta-1,3,5-trione (C1CC(=O)CC(=O)CC1=O) => 4,6-Dioxoheptanoate (CC(=O)CC(=O)CCC(=O)[O-]); rule bt0373-3577 SMIRKS [#6:6]-[#6:2](=[O:7])-[#6;X4:1]-[#6:5]([#6,#16;A:4])=[O:8]>>[#6:1]-[#6:5]([#6,#16;A:4])=[O:8].[#6:6]-[#6:2](-[#8-])=[O:7]
8. 4,6-Dioxoheptanoate (CC(=O)CC(=O)CCC(=O)[O-]) => Acetone (CC(=O)C); rule bt0373-3577 SMIRKS [#6:6]-[#6:2](=[O:7])-[#6;X4:1]-[#6:5]([#6,#16;A:4])=[O:8]>>[#6:1]-[#6:5]([#6,#16;A:4])=[O:8].[#6:6]-[#6:2](-[#8-])=[O:7]